A compound

Reactions:
  Thymine dimer <=> this compound (R08765, EC 4.1.99.3)

The compound described above: Two thymine residues (in DNA)
KEGG compound C17510
Also called: Two adjacent thymine residues (in DNA)
